MNXR166868: reaction in the MetaNetX namespace

Reaction: (4R)-hydroxyeicosasphinganine (MNXM97061) + phosphate (MNXM9) = 4-hydroxyeicosasphinganine 1-phosphate (MNXM97106) + H2O (WATER)
Mass and charge balanced.

The same reaction in each source database:
- Rhea 33379: 4-hydroxyeicosasphinganine 1-phosphate + H2O = (4R)-hydroxyeicosasphinganine + phosphate
